# Adrb2 (adrenergic receptor, beta 2)

Organism: Mus musculus
Source: PhosphoSitePlus regulatory sites

Modified sites with a known effect (2):
- S355 phosphorylation: KTYGNGYsSNSNGRT | function: receptor internalization, induced; receptor internalization, altered | process: cell motility, induced; signaling pathway regulation | note: IRS2 is required for ADRB2 internalization; B-arrestin mediated signaling; internalization and the contraction response | PMID 18056263; 25460042; 27541735; 31088898
- S356 phosphorylation: TYGNGYSsNSNGRTD | function: receptor internalization, induced; receptor internalization, altered | process: cell motility, induced; signaling pathway regulation | note: IRS2 is required for ADRB2 internalization; B-arrestin mediated signaling; internalization and the contraction response | PMID 18056263; 25460042; 27541735; 31088898

Protein type: GPCR, family 1; Membrane protein, integral; Membrane protein, multi-pass; Receptor, GPCR
UniProt: P18762
